Pathway: dUMP biosynthesis
Organism: Sulfolobus acidocaldarius (strain ATCC 33909 / DSM 639 / JCM 8929 / NBRC 15157 / NCIMB 11770)

Class: Pyrimidine metabolism

Sub-pathway: dUMP from dCTP (dUTP route)
Step 1 of 2: dCTP deaminase, gene dcd (Saci_0789), UniProt Q4JAM0, EC 3.5.4.13
  dCTP + H2O + H(+) = dUTP + NH4(+) [RHEA:22680]
  Evidence for the pathway: by sequence model
